Pathway figure: Insights into TREM2-related signaling using data-driven network constructions and information provided by Kyoto Encyclopedia of Genes and Genomes (KEGG) pathway analysis
Paper: Insights into TREM2 biology by network analysis of human brain gene expression data. Paola Forabosco, et al. Neurobiol Aging. 2013 Dec;34(12):2699-2714. PMC3988951, F6
Candidate Homo sapiens genes, from OCR of the figure and alias matching: GPR34, DOCK2, TREM2, LAPTM5, CYBB, TOB2, LAT, SYK, C3, VASP, ARF6
Candidate Mus musculus genes, from OCR of the figure and alias matching: Gpr34, Fyb1, Dock2, Trem2, Laptm5, Cybb, Tob2, Lat, Syk, nd, C3, Vasp, C7, Arf6

Caption: Insights into TREM2-related signaling using data-driven network constructions and information provided by Kyoto Encyclopedia of Genes and Genomes (KEGG) pathway analysis. (A) Network depiction of the TREM2-containing module in HIPP, showing all genes connected with a topological overlap measure (TOM) >0.10. TREM2 is highlighted in red, together with all of the genes that are directly connected to it, based on the TOM cut-off used. Genes that are featured in our proposed TREM2 signaling pathway are boxed in blue. (B) Network depiction of the TREM2-containing module in CRBL, showing all genes connected with a TOM >0.10. As above, TREM2 is highlighted in red, together with the genes that are directly connected to it, based on the TOM cut-off used. Genes that are featured in our proposed TREM2 signalling pathway are boxed in blue. (C) Proposed TREM2-signaling pathway in human brain adapted from the KEGG pathways for “Fc gamma R-mediated phagocytosis” and “Systemic lupus erythematosus.” Genes/complexes highlighted by data-driven network analyses are boxed in blue.
